A lipid-related gene of Rattus norvegicus (LIPID MAPS Proteome Database).

KEGG pathways: B cell receptor signaling pathway; PI3K-Akt signaling pathway
Reactome pathways: Adaptive Immune System; Antigen activates B Cell Receptor (BCR) leading to generation of second messengers; Immune System; Signaling by the B Cell Receptor (BCR)
GO function: kinase activity (IEA)
Domains: DBB_domain

This is Pik3ap1, phosphoinositide-3-kinase adaptor protein 1 (Rattus norvegicus).